Final predicted metabolic pathway for the glyoxylate and dicarboxylate metabolism pathway (KO00630)
Exploring soybean metabolic pathways based on probabilistic graphical model and knowledge-based methods. Jie Hou, et al. EURASIP J Bioinform Syst Biol. 2015 Dec;2015:5. PMC5270328, F9

Final predicted metabolic pathway for the glyoxylate and dicarboxylate metabolism pathway (KO00630). The metabolic pathway was reconstructed for the glyoxylate and dicarboxylate metabolism pathway (KO00630) based on the probabilistic network modeling method with inclusion of the associated chemical compounds. The yellow nodes denote the chemical compounds extracted from the KEGG knowledgebase
